Mir342: innate immunity interactions
Curated in InnateDB. Organism: Mus musculus.

Mir342 interacts with Idi1 (transcriptional regulation; Mir342 rna, Idi1 rna). enzymatic study, epithelial cell, embryonic kidney cell line, PMID 26938778
Mir342 interacts with Sc4mol (transcriptional regulation; Mir342 rna, Sc4mol rna). enzymatic study, epithelial cell, embryonic kidney cell line, PMID 26938778
Mir342 interacts with Srebf2 (transcriptional regulation; Mir342 rna, Srebf2 rna). enzymatic study, epithelial cell, embryonic kidney cell line, PMID 26938778